Tryptophan metabolism in Homo sapiens
Subsystem of Recon3D, a genome-scale metabolic model of Homo sapiens. It holds 45 reactions and 45 genes.

- H2O + Indole 3 acetaldehyde + Nicotinamide adenine dinucleotide => 2 H+ + Indole 3 acetate + Nicotinamide adenine dinucleotide - reduced in the mitochondria. Aldehyde dehydrogenase  indole 3 acetaldehyde  NAD   mitochondrial (EC 1.2.1.3), encoded by ALDH1B1 or ALDH4A1 or ALDH2 or ALDH4A1. Rhea 30868, 30869; KEGG R02678; MetaNetX MNXR95744.
- Acetoacetyl-CoA + H+ + Nicotinamide adenine dinucleotide - reduced <=> (S)-3-Hydroxybutanoyl-CoA + Nicotinamide adenine dinucleotide in the peroxisome/glyoxysome. (S)-3-Hydroxybutanoyl-CoA:NAD oxidoreductase (EC 1.1.1.35), encoded by EHHADH or HSD17B4. Rhea 30801, 30802; KEGG R01975; MetaNetX MNXR100541.
- (S)-3-Hydroxybutanoyl-CoA <=> Crotonoyl-CoA + H2O in the peroxisome/glyoxysome. (S)-3-Hydroxybutanoyl-CoA hydro-lyase (EC 4.2.1.150, 4.2.1.17, 4.2.1.55), encoded by ECH1 or EHHADH. Rhea 26559, 26558; KEGG R03026; MetaNetX MNXR97883.
- H+ + L-Tryptophan => CO2 + Tryptamine cytosol in the cytosol. L-Tryptophan decarboxy-lyase (EC 4.1.1.28), encoded by DDC. Rhea 30342, 30339; KEGG R00685; MetaNetX MNXR101250.
- H2O + O2 + Tryptamine cytosol => Hydrogen peroxide + Indole 3 acetaldehyde + Ammonium in the cytosol. Tryptamine:oxygen oxidoreductase(deaminating)(flavin-containing) (EC 1.4.3.4, 1.4.3.22, 1.4.3.6, 1.4.3.21, 1.5.3.17, 1.4.3.5), encoded by MAOB or AOC1 or MAOA or AOC2 or AOC2. KEGG R02173; MetaNetX MNXR104952.
- H2O + Indole 3 acetaldehyde + Nicotinamide adenine dinucleotide => 2 H+ + Indole 3 acetate + Nicotinamide adenine dinucleotide - reduced in the cytosol. Aldehyde dehydrogenase (indole-3-acetaldehyde, NAD) (EC 1.2.1.3), encoded by ALDH1A1 or ALDH1A2 or ALDH7A1 or ALDH1A2 or ALDH9A1 or ALDH3A2 or ALDH1A2. Rhea 30868, 30869; KEGG R02678; MetaNetX MNXR95744.
- O2 + Tetrahydrobiopterin + L-Tryptophan => 5-Hydroxy-L-tryptophan + Tetrahydrobiopterin-4a-carbinolamine in the cytosol. L-Tryptophan,tetrahydrobiopterin:oxygen oxidoreductase (5-hydroxylating), encoded by TPH1 or TPH2. MetaNetX MNXR138886.
- 5-Hydroxy-L-tryptophan + H+ => CO2 + Serotonin in the cytosol. 5-Hydroxy-L-tryptophan decarboxy-lyase (EC 4.1.1.28), encoded by DDC. MetaNetX MNXR95078.
- H2O + O2 + Serotonin => 5-Hydroxyindoleacetaldehyde + Hydrogen peroxide + Ammonium in the cytosol. 5-Hydroxytryptamine:oxygen oxidoreductase(deaminating)(flavin-containing) (EC 1.4.3.4, 1.4.3.22, 1.4.3.21), encoded by MAOA or MAOB. KEGG R02908; MetaNetX MNXR95082.
- 5-Hydroxyindoleacetaldehyde + H2O + O2 => 5-Hydroxyindoleacetate + Hydrogen peroxide + H+ in the cytosol. 5-Hydroxyindoleacetaldehyde:oxygen oxidoreductase (EC 1.2.3.1), encoded by AOX1. MetaNetX MNXR95080.
- 5-Hydroxyindoleacetaldehyde + H2O + Nicotinamide adenine dinucleotide <=> 5-Hydroxyindoleacetate + 2 H+ + Nicotinamide adenine dinucleotide - reduced in the cytosol. 5-Hydroxyindoleacetaldehyde:NAD+ oxidoreductase (EC 1.2.1.3), encoded by ALDH3A2 or ALDH2 or ALDH1B1 or ALDH9A1 or ALDH7A1. MetaNetX MNXR95081.
- 5-hydroxytryptophol + Nicotinamide adenine dinucleotide phosphate <=> 5-Hydroxyindoleacetaldehyde + H+ + Nicotinamide adenine dinucleotide phosphate - reduced in the cytosol. Alcohol Dehydrogenase, no gene assigned. MetaNetX MNXR103537.
- Acetyl-CoA + Serotonin => N-Acetylserotonin + Coenzyme A + H+ in the cytosol. Acetyl-CoA:aralkylamine N-acetyltransferase (EC 2.3.1.87), encoded by AANAT. MetaNetX MNXR104535.
- N-Acetylserotonin + S-Adenosyl-L-methionine => S-Adenosyl-L-homocysteine + H+ + Melatn c in the cytosol. S-Adenosyl-L-homocysteine:N-acetylserotonin O-methyltransferase (EC 2.1.1.4), encoded by ASMT. MetaNetX MNXR95418.
- Melatn c + O2 => Formyl-N-acetyl-5-methoxykynurenamine in the cytosol. Melatonin:oxygen 2,3-dioxygenase (indole-decyclizing) (EC 1.13.11.52), encoded by IDO1. MetaNetX MNXR101457.
- H+ + Melatn c + Nicotinamide adenine dinucleotide phosphate - reduced + O2 => 6hoxmelatn c + H2O + Nicotinamide adenine dinucleotide phosphate in the cytosol. Melatonin:NADP oxidoreductase, encoded by CYP2C19 or CYP1A1 or CYP1B1 or CYP1A2. MetaNetX MNXR101458.
- H2O + Melatn c <=> 6hoxmelatn c + 2 H+ in the cytosol. RE2426, no gene assigned. MetaNetX MNXR103669.
- 4 H+ + 3 Melatn c + 4 Superoxide anion => 3 Formyl-N-acetyl-5-methoxykynurenamine + 2 H2O in the cytosol. RE2439, no gene assigned. MetaNetX MNXR103673.
- O2 + L-Tryptophan => L Formylkynurenine in the cytosol. L Tryptophanoxygen 2 3 oxidoreductase  decyclizing (EC 1.13.11.52, 1.13.11.11), encoded by TDO2 or IDO2 or IDO1. Rhea 24537, 24539; KEGG R00678; MetaNetX MNXR104944.
- L Formylkynurenine + H2O => L Kynurenine + Formate + H+ in the cytosol. N Formyl L kynurenine amidohydrolase (EC 3.5.1.9), encoded by AFMID. Rhea 13009, 13010; KEGG R01959; MetaNetX MNXR99596.
- L Kynurenine + H+ + Nicotinamide adenine dinucleotide phosphate - reduced + O2 => H2O + 3 Hydroxy L kynurenine + Nicotinamide adenine dinucleotide phosphate in the cytosol. Kynurenine 3 monooxygenase (EC 1.14.13.9), encoded by KMO. Rhea 20545, 20548; KEGG R01960; MetaNetX MNXR100947.
- 2-Oxoglutarate + 3 Hydroxy L kynurenine => 4-(2-Amino-3-hydroxyphenyl)-2,4-dioxobutanoate + L-Glutamate in the cytosol. 3-Hydroxy-L-kynurenine:2-oxoglutarate aminotransferase (EC 2.6.1.7), encoded by AADAT or KYAT1 or AADAT. MetaNetX MNXR94895.
- 4-(2-Amino-3-hydroxyphenyl)-2,4-dioxobutanoate <=> Xanthurenic acid + H2O in the cytosol. Spontaneous reaction, no gene assigned. MetaNetX MNXR105360.
- 2-Oxoglutarate + 3 Hydroxy L kynurenine <=> Xanthurenic acid + L-Glutamate + H2O in the cytosol. Kynurenine-Oxoglutarate Transaminase, encoded by KYAT1.
- L Kynurenine + 2-Oxoglutarate <=> L-Glutamate + H2O + 4-Hydroxy-2-quinolinecarboxylic acid in the cytosol. Kynurenine-Oxoglutarate Transaminase, encoded by KYAT1.
- H2O + 3 Hydroxy L kynurenine => 3 Hydroxyanthranilate + L-Alanine in the cytosol. 3 Hydroxy L kynurenine hydrolase (EC 3.7.1.3), encoded by KYNU. Rhea 25145, 25143; KEGG R02668; MetaNetX MNXR100656.
- 3 Hydroxyanthranilate + O2 => 2 Amino 3 carboxymuconate semialdehyde + H+ in the cytosol. 3 hydroxyanthranilate 3 4 dioxygenase (EC 1.13.11.6), encoded by HAAO. Rhea 17956, 17954; KEGG R02665; MetaNetX MNXR94889.
- 2 Amino 3 carboxymuconate semialdehyde => H2O + H+ + Quinolinate in the cytosol. Quinolinate Synthase  Eukaryotic, no gene assigned. Rhea 25147, 25150; KEGG R04293; MetaNetX MNXR103396.
- 2 Amino 3 carboxymuconate semialdehyde + H+ => 2-Aminomuconate 6-semialdehyde + CO2 in the cytosol. Picolinic acid decarboxylase (EC 4.1.1.45), encoded by ACMSD. Rhea 16557, 16560; KEGG R04323; MetaNetX MNXR102410.
- 2-Aminomuconate 6-semialdehyde + H2O + Nicotinamide adenine dinucleotide <=> 2-Aminomuconate + 2 H+ + Nicotinamide adenine dinucleotide - reduced in the cytosol. Aminomuconate-semialdehyde dehydrogenase (EC 1.2.1.32), no gene assigned. Rhea 14471, 14470; KEGG R03889; MetaNetX MNXR95796.
- 2-Aminomuconate + H2O + H+ + Nicotinamide adenine dinucleotide phosphate - reduced => 2 Oxoadipate + Nicotinamide adenine dinucleotide phosphate + Ammonium in the cytosol. 2-aminomuconate reductase (EC 1.5.1.-), no gene assigned. KEGG R01938; MetaNetX MNXR95807.
- 2 Oxoadipate [cytosol] + 2-Oxoglutarate [mitochondria] <=> 2 Oxoadipate [mitochondria] + 2-Oxoglutarate [cytosol]. 2-oxoadipate shuttle (cytosol/mitochondria), encoded by SLC25A21. MetaNetX MNXR94819.
- L Kynurenine + 2-Oxoglutarate => 4-(2-Aminophenyl)-2,4-dioxobutanoate + L-Glutamate in the cytosol. L-Kynurenine:2-oxoglutarate aminotransferase (EC 2.6.1.7), encoded by AADAT or KYAT1 or AADAT. MetaNetX MNXR100948.
- 4-(2-Aminophenyl)-2,4-dioxobutanoate => H2O + 4-Hydroxy-2-quinolinecarboxylic acid in the cytosol. 4-(2-Aminophenyl)-2,4-dioxobutanoate dehydratase, no gene assigned. MetaNetX MNXR100949.
- 2-Aminomuconate 6-semialdehyde <=> Picolinic acid; pyridine-2-carboxylic acid + H2O + H+ in the cytosol. RE0549, no gene assigned. MetaNetX MNXR103449.
- L Kynurenine + H2O => L-Alanine + Anthranilate + H+ in the cytosol. Kynureninase (EC 3.7.1.3), encoded by KYNU. Rhea 16813, 16814; KEGG R00987; MetaNetX MNXR100946.
- H2O + N-Formylanthranilate <=> Anthranilate + Formate + H+ in the cytosol. N-Formylanthranilate amidohydrolase Tryptophan metabolism EC:3.5.1.9, encoded by AFMID. MetaNetX MNXR105316.
- L Formylkynurenine + H2O => L-Alanine + H+ + N-Formylanthranilate in the cytosol. L-Formylkynurenine hydrolase (EC 3.7.1.3), encoded by KYNU. MetaNetX MNXR101060.
- 5-hydroxytryptophol + S-Adenosyl-L-methionine => 5-methoxytryptophol + S-Adenosyl-L-homocysteine + H+ in the cytosol. Catechol O-Methyltransferase, no gene assigned. MetaNetX MNXR103698.
- 2 Acetyl-CoA <=> Acetoacetyl-CoA + Coenzyme A in the cytosol. Acetyl-CoA C-acetyltransferase (EC 2.3.1.9), encoded by ACAT2. Rhea 21038, 21037; KEGG R00238; MetaNetX MNXR95194.
- 2 Acetyl-CoA => Acetoacetyl-CoA + Coenzyme A in the mitochondria. Acetyl CoA C acetyltransferase  mitochondrial (EC 2.3.1.9), encoded by (HADHA and HADHB) or ACAT1. Rhea 21038, 21037; KEGG R00238; MetaNetX MNXR95194.
- Acetoacetyl-CoA + H+ + Nicotinamide adenine dinucleotide - reduced <=> (S)-3-Hydroxybutanoyl-CoA + Nicotinamide adenine dinucleotide in the mitochondria. 3-Hydroxybutanoyl-CoA:NAD+ oxidoreductase, mitochondria (EC 1.1.1.35), encoded by HSD17B10 or HADH or (HADHA and HADHB). Rhea 30801, 30802; KEGG R01975; MetaNetX MNXR100541.
- (S)-3-Hydroxybutanoyl-CoA <=> Crotonoyl-CoA + H2O in the mitochondria. 3-Hydroxybutanoyl-CoA hydro-lyase, mitochondria (EC 4.2.1.150, 4.2.1.17, 4.2.1.55), encoded by AUH or (HADHA and HADHB) or ECHS1. Rhea 26559, 26558; KEGG R03026; MetaNetX MNXR97883.
- Flavin adenine dinucleotide oxidized + Glutaryl-CoA mitochondria + H+ => Crotonoyl-CoA + CO2 + Flavin adenine dinucleotide reduced in the mitochondria. Glutaryl-CoA dehydrogenase (mitochondria) (EC 1.3.8.6, 1.3.99.7), encoded by GCDH or GCDH. Rhea 30847, 13389; KEGG R02487; MetaNetX MNXR100293.
- Glutaryl-CoA mitochondria + H+ + Ubiquinone-10 => Crotonoyl-CoA + CO2 + Ubiquinol-10 in the mitochondria. Glutaryl Coenzyme A: (Acceptor) 2, 3-Oxidoreductase (Decarboxylating), encoded by GCDH.